MNXR183604: mRNA N(6)-methyladenine demethylase

Reaction: formaldehyde (MNXM1364673) + CO2 (MNXM13) + adenine1408 in 16S rRNA (MNXM14028) + succinate (MNXM25) = 2-oxoglutarate (MNXM1368744) + 23S-rRNA-N6-methyladenine1618 (MNXM481834) + O2 (MNXM735438)
Mass and charge balanced.
EC numbers: 1.14.11.53 (mRNA N(6)-methyladenine demethylase)

The same reaction in each source database:
- ModelSEED rxn40667: O2 + 2-Oxoglutarate + 23S-rRNA-N6-methyladenine1618 = CO2 + Succinate + Formaldehyde + 16S-rRNA-adenine1408
